Reaction: NADH + 4,4-dimethyl-5alpha-cholesta-8,24-dien-3beta-ol + O2 = 4alpha-hydroxymethyl-4beta-methylzymosterol + NAD(+)
Not balanced or not checked.
Compounds:
- NADH (MNXM10; chebi:57945), C21H27N7O14P2, charge -2, SMILES NC(=O)C1=CN([C@@H]2O[C@H](COP(=O)([O-])OP(=O)([O-])OC[C@H]3O[C@@H](N4C=NC5=C4N=CN=C5N)[C@H](O)[C@@H]3O)[C@@H](O)[C@H]2O)C=CC1
- 4,4-dimethyl-5alpha-cholesta-8,24-dien-3beta-ol (MNXM37116; chebi:18364), C29H48O, charge 0, SMILES CC(C)=CCC[C@@H](C)[C@H]1CC[C@H]2C3=C(CC[C@]12C)[C@@]1(C)CC[C@H](O)C(C)(C)[C@@H]1CC3
- O2 (MNXM735438; chebi:15379), O2, charge 0, SMILES O=O
- 4alpha-hydroxymethyl-4beta-methylzymosterol (MNXM738830; chebi:87289), C29H48O2, charge 0, SMILES CC(C)=CCC[C@@H](C)[C@H]1CC[C@H]2C3=C(CC[C@]12C)[C@@]1(C)CC[C@H](O)[C@@](C)(CO)[C@@H]1CC3
- NAD(+) (MNXM8; chebi:57540), C21H26N7O14P2, charge -1, SMILES NC(=O)C1=CC=C[N+]([C@@H]2O[C@H](COP(=O)([O-])OP(=O)([O-])OC[C@H]3O[C@@H](N4C=NC5=C4N=CN=C5N)[C@H](O)[C@@H]3O)[C@@H](O)[C@H]2O)=C1

The same reaction in each source database:
- ModelSEED: NADH + O2 + 14-Demethyllanosterol = NAD + 4alpha-hydroxymethyl-4beta-methyl-5alpha-cholesta-8,24-dien-3beta-ol

Names: RXN66-310-(NAD); reac_1236

Source identifiers: ModelSEED rxn31034
MetaNetX MNXR179597
